Curated chemical-gene interactions, Comparative Toxicogenomics Database
Organism: Caenorhabditis elegans

Interactions in context:
- OGA-1 protein affects the susceptibility to [the compound co-treated with 2-methyl-4-isothiazolin-3-one] (PMID 31100289)
- OGT-1 protein affects the susceptibility to [the compound co-treated with 2-methyl-4-isothiazolin-3-one] (PMID 31100289)

Effects on cell and tissue processes:
- [the compound co-treated with 2-methyl-4-isothiazolin-3-one] results in decreased ATP biosynthetic process, in Body Regions (PMID 31100289)
- OGT-1 protein affects the reaction [[the compound co-treated with 2-methyl-4-isothiazolin-3-one] results in decreased ATP biosynthetic process], in Body Regions (PMID 31100289)
- [the compound co-treated with 2-methyl-4-isothiazolin-3-one] results in increased fatty acid biosynthetic process, in Body Regions (PMID 31100289)
- OGA-1 protein affects the reaction [[the compound co-treated with 2-methyl-4-isothiazolin-3-one] results in increased fatty acid biosynthetic process], in Body Regions (PMID 31100289)
- OGT-1 protein affects the reaction [[the compound co-treated with 2-methyl-4-isothiazolin-3-one] results in increased fatty acid biosynthetic process], in Body Regions (PMID 31100289)
- [the compound co-treated with 2-methyl-4-isothiazolin-3-one] results in decreased gluconeogenesis, in Body Regions (PMID 31100289)
- OGT-1 protein affects the reaction [[the compound co-treated with 2-methyl-4-isothiazolin-3-one] results in decreased gluconeogenesis], in Body Regions (PMID 31100289)
- [the compound co-treated with 2-methyl-4-isothiazolin-3-one] results in decreased locomotion involved in locomotory behavior, in Body Regions (PMID 31100289)
- OGT-1 protein affects the reaction [[the compound co-treated with 2-methyl-4-isothiazolin-3-one] results in decreased locomotion involved in locomotory behavior], in Body Regions (PMID 31100289)
- [the compound co-treated with 2-methyl-4-isothiazolin-3-one] results in decreased multicellular organism reproduction (PMID 31100289)
- CEH-62 protein affects the reaction [[the compound co-treated with 2-methyl-4-isothiazolin-3-one] results in decreased multicellular organism reproduction] (PMID 31100289)
- DMD-5 protein affects the reaction [[the compound co-treated with 2-methyl-4-isothiazolin-3-one] results in decreased multicellular organism reproduction] (PMID 31100289)
- FKH-2 protein affects the reaction [[the compound co-treated with 2-methyl-4-isothiazolin-3-one] results in decreased multicellular organism reproduction] (PMID 31100289)
- LIM-4 protein affects the reaction [[the compound co-treated with 2-methyl-4-isothiazolin-3-one] results in decreased multicellular organism reproduction] (PMID 31100289)
- NHR-128 protein affects the reaction [[the compound co-treated with 2-methyl-4-isothiazolin-3-one] results in decreased multicellular organism reproduction] (PMID 31100289)
- NHR-137 protein affects the reaction [[the compound co-treated with 2-methyl-4-isothiazolin-3-one] results in decreased multicellular organism reproduction] (PMID 31100289)
- NHR-195 protein affects the reaction [[the compound co-treated with 2-methyl-4-isothiazolin-3-one] results in decreased multicellular organism reproduction] (PMID 31100289)
- NHR-262 protein affects the reaction [[the compound co-treated with 2-methyl-4-isothiazolin-3-one] results in decreased multicellular organism reproduction] (PMID 31100289)
- NHR-278 protein affects the reaction [[the compound co-treated with 2-methyl-4-isothiazolin-3-one] results in decreased multicellular organism reproduction] (PMID 31100289)
- NHR-97 protein affects the reaction [[the compound co-treated with 2-methyl-4-isothiazolin-3-one] results in decreased multicellular organism reproduction] (PMID 31100289)
- OGA-1 protein affects the reaction [[the compound co-treated with 2-methyl-4-isothiazolin-3-one] results in decreased multicellular organism reproduction] (PMID 31100289)
- OGT-1 protein affects the reaction [[the compound co-treated with 2-methyl-4-isothiazolin-3-one] results in decreased multicellular organism reproduction] (PMID 31100289)
- TAF-7.1 protein affects the reaction [[the compound co-treated with 2-methyl-4-isothiazolin-3-one] results in decreased multicellular organism reproduction] (PMID 31100289)
- [the compound co-treated with 2-methyl-4-isothiazolin-3-one] results in increased reactive oxygen species biosynthetic process, in Body Regions (PMID 31100289)
- OGT-1 protein affects the reaction [[the compound co-treated with 2-methyl-4-isothiazolin-3-one] results in increased reactive oxygen species biosynthetic process], in Body Regions (PMID 31100289)

Compound: 5-chloro-2-methyl-4-isothiazolin-3-one (MeSH C011421)
